neo1a (ZFIN:ZDB-GENE-021031-1)
GO-CAM causal activity model. Organism: Danio rerio.

Annotated activities:
- neo1a acts causally upstream of or within somitogenesis [PMID 15081375]
- neo1a acts causally upstream of or within nervous system development [PMID 15081375]
- neo1a acts causally upstream of or within neural tube formation [PMID 15081375]